GSK3-beta
Drosophila melanogaster, iPTMnet

Note: the organism is that of the substrates

Substrates (phosphorylation sites) (1):
- futsch (futsch): S2800 (UniProt); S4950 (UniProt); PMID 16949836
